Diagram of roles of miRNA in the Notch pathway
Crosstalk between miRNA and Notch signaling pathways in tumor development and progression. Zhiwei Wang, et al. Cancer Lett. ;292(2):141-148. PMC2857527, Figure 2
